PRKCG: innate immunity interactions
Curated in InnateDB. Organism: Homo sapiens.

- MAP2K4 physically interacts with PRKCG (physical interaction). coimmunoprecipitation, epithelial cell, liver cancer cell, PMID 11335711
- Phosphorylation of Tiam1 by PRKCG (phosphorylation reaction; PRKCG as enzyme, Tiam1 as enzyme target). protein kinase assay, PMID 10212259
- STAT3 physically interacts with PRKCG (physical interaction). coimmunoprecipitation, epithelial cell, liver cancer cell, PMID 11335711